Chordin (gene CHRD, UniProt Q9H2X0, HMDBP14511)

Organism: Homo sapiens
Specific function: Dorsalizing factor. Key developmental protein that dorsalizes early vertebrate embryonic tissues by binding to ventralizing TGF-beta family bone morphogenetic proteins (BMPs) and sequestering them in latent complexes (By similarity).
Domains: VWC (PF00093), CHRD (PF07452)

Associated metabolites
TGF-beta

Pathways
TGF-beta signaling pathway (map04350)

Gene Ontology
Biological process: negative regulation of BMP signaling pathway; negative regulation of osteoblast differentiation; positive regulation of cell adhesion; floor plate development; BMP signaling pathway involved in spinal cord dorsal/ventral patterning; positive regulation of mesenchymal cell proliferation; skeletal system development; negative regulation of cell migration
Cellular component: extracellular space
Molecular function: cytokine binding

References
PMID 15489334, PMID 12975309, PMID 14759258, PMID 11472837, PMID 9782094, PMID 10648240